# Phosphatidylcholine Biosynthesis PC(13D5/13M5) (SMP0030266, PW031148)

Organism: Homo sapiens
Category: Metabolite Pathway / Metabolic

## Description
Phosphatidylcholines (PC) are a class of phospholipids that incorporate a phosphocholine headgroup into a diacylglycerol backbone. They are the most abundant phospholipid in eukaryotic cell membranes and has both structural and signalling roles. In eukaryotes, there exist two phosphatidylcholine biosynthesis pathways: the Kennedy pathway and the methylation pathway. The Kennedy pathway begins with the direct phosphorylation of free choline into phosphocholine followed by conversion into CDP-choline and subsequently phosphatidylcholine. It is the major synthesis route in animals. The methylation pathway involves the 3 successive methylations of phosphatidylethanolamine to form phosphatidylcholine. The first reaction of the Kennedy pathway involves the cytosol-localized enzyme choline/ethanolamine kinase catalyzing the conversion of choline into phosphocholine. Second, choline-phosphate cytidylyltransferase, localized to the endoplasmic reticulum membrane, catalyzes the conversion of phosphocholine to CDP-choline. Last, choline/ethanolaminephosphotransferase catalyzes phosphatidylcholine biosynthesis from CDP-choline. It requires either magnesium or manganese ions as cofactors. A parallel Kennedy pathway forms phosphatidylethanolamine from ethanolamine - the only difference being a different enzyme, ethanolamine-phosphate cytidylyltransferase, catalyzing the second step. Phosphatidylethanolamine is also synthesized from phosphatidylserine in the mitochondrial membrane by phosphatidylserine decarboxylase. Phosphatidylethanolamine funnels into the methylation pathway in which phosphatidylethanolamine N-methyltransferase (PEMT) then catalyzes three sequential N-methylation steps to convert phosphatidylethanolamine to phosphatidylcholine. PEMT uses S-adenosyl-L-methionine as a methyl donor.

## Proteins
Phosphatidylethanolamine N-methyltransferase (PEMT, Q9UBM1); Phosphatidylserine decarboxylase proenzyme (PISD, Q9UG56); Ethanolamine-phosphate cytidylyltransferase (PCYT2, Q99447); Choline/ethanolaminephosphotransferase 1 (CEPT1, Q9Y6K0); Choline kinase alpha (CHKA, P35790); Choline-phosphate cytidylyltransferase A (PCYT1A, P49585)

## Metabolites
Adenosine diphosphate; Adenosine triphosphate; CDP-Choline; CDP-Ethanolamine; Carbon dioxide; Choline; Cytidine monophosphate; Cytidine triphosphate; DG(13D5/13M5/0:0); Ethanolamine; Hydrogen Ion; O-Phosphoethanolamine; PC(13D5/13M5); PE(13D5/13M5); PE-NMe(13D5/13M5); PE-NMe2(13D5/13M5); PS(13D5/13M5); Phosphorylcholine; Pyrophosphate; S-Adenosylhomocysteine; S-Adenosylmethionine

## Steps
1. Ethanolamine + Adenosine triphosphate => Adenosine diphosphate + Hydrogen Ion + O-Phosphoethanolamine; catalysed by Choline kinase alpha (CHKA); EC 2.7.1.82
2. Cytidine triphosphate + O-Phosphoethanolamine => CDP-Ethanolamine + Pyrophosphate; catalysed by Ethanolamine-phosphate cytidylyltransferase (PCYT2); EC 2.7.7.14
3. CDP-Ethanolamine + DG(13D5/13M5/0:0) => Cytidine monophosphate + PE(13D5/13M5); catalysed by Choline/ethanolaminephosphotransferase 1 (CEPT1)
4. PE(13D5/13M5) + S-Adenosylmethionine => S-Adenosylhomocysteine + PE-NMe(13D5/13M5); catalysed by Phosphatidylethanolamine N-methyltransferase (PEMT)
5. PE-NMe(13D5/13M5) + S-Adenosylmethionine => S-Adenosylhomocysteine + PE-NMe2(13D5/13M5); catalysed by Phosphatidylethanolamine N-methyltransferase (PEMT); EC 2.1.1.71
6. PE-NMe2(13D5/13M5) + S-Adenosylmethionine => S-Adenosylhomocysteine + PC(13D5/13M5); catalysed by Phosphatidylethanolamine N-methyltransferase (PEMT); EC 2.1.1.71
7. Choline + Adenosine triphosphate => Adenosine diphosphate + Phosphorylcholine; catalysed by Choline kinase alpha (CHKA)
8. Cytidine triphosphate + Phosphorylcholine => CDP-Choline + Pyrophosphate; catalysed by Choline-phosphate cytidylyltransferase A (PCYT1A); EC 2.7.7.15
9. CDP-Choline + DG(13D5/13M5/0:0) => Cytidine monophosphate + Hydrogen Ion + PC(13D5/13M5); catalysed by Choline/ethanolaminephosphotransferase 1 (CEPT1)
10. PS(13D5/13M5) => PE(13D5/13M5) + Carbon dioxide; catalysed by Phosphatidylserine decarboxylase proenzyme (PISD)

## References
PMID 19915674, PMID 22791820, PMID 10893425, PMID 24387990, PMID 24387991, PMID 7918629, PMID 9083101, PMID 14702039